Automatic matches of the figure's words to Mus musculus gene names (unchecked): Tag, pc, Ps, Ppara

Caption: Schematic representations of lipin pathway and signaling. PA—phosphatidic acid; DAG—diacylglycerol; TAG—triacylglycerol; PE—phosphatidylethanolamine; PC—phosphatidylcholine; PI—phosphatidylinositol; PG—phosphatidylglycerol; CL—cardiolipin; CDP-DAG—cytidine diphosphate diacylglycerol; PS—phosphatidylserine; AKT—protein kinase B; PI3K—phosphoInositide 3-kinase; mTORC1—mitogen-activated protein kinase complex 1; nSREBP—nuclear Sterol regulatory element-binding protein; NE—nuclear envelope; ER- endoplasmic reticulum; PPARα/γ—peroxisome proliferation-activated receptor α/γ; PGC-1α—peroxisome proliferator-activated receptor gamma coactivator 1-alpha [,,,].
Paper: Metabolic Alterations in Myotonic Dystrophy Type 1 and Their Correlation with Lipin. Tiago Mateus, et al. Int J Environ Res Public Health. 2021 Feb;18(4):1794. PMC7918590, Figure 2
Pathway figure: Schematic representations of lipin pathway and signaling
